Organism: Homo sapiens
Source: miRTarBase
Content: experimentally tested microRNA to target interactions; genes are those of the organism named

Weak evidence from HITS-CLIP, PMID 19536157 (5):
SETD7, SDAD1, ZBTB37, RYBP, TBL3

Weak evidence from HITS-CLIP, PMID 21572407 (3):
- PDE12 (phosphodiesterase 12)
- CRIPT (CXXC repeat containing interactor of PDZ3 domain)
- TARDBP (TAR DNA binding protein)

Weak evidence from HITS-CLIP, PMID 23313552 (7):
CD300LG CPS1 DNAJC3 EDEM3 HERPUD2 PCGF5 SPRING1

Weak evidence from HITS-CLIP, PMID 23706177 (1):
- AGO2 (argonaute RISC catalytic component 2)

Weak evidence from HITS-CLIP, PMID 23824327 (8):
PRKG2, ASCC1, PLEKHG7, EMC7, CEP68, CARHSP1, LYRM2, CTCFL

Weak evidence from HITS-CLIP, PMID 24906430 (1):
- SMIM15 (small integral membrane protein 15)

Weak evidence from HITS-CLIP, PMID 27418678 (1):
AKAP11

Weak evidence from PAR-CLIP, HITS-CLIP, PMID 21572407 (4):
MRPS30, CDC5L, CRCP, WNK3

Weak evidence from PAR-CLIP, PMID 20371350 (21):
- HNRNPAB (heterogeneous nuclear ribonucleoprotein A/B)
- BACH1 (BTB domain and CNC homolog 1)
- RCC2 (regulator of chromosome condensation 2)
- KIF3A (kinesin family member 3A)
- HSP90AA1 (heat shock protein 90 alpha family class A member 1)
- MAP2K1 (mitogen-activated protein kinase kinase 1)
- ZNF284 (zinc finger protein 284)
- REV3L (REV3 like, DNA directed polymerase zeta catalytic subunit)
- SLC67A2 (solute carrier family 67 member 2)
- YTHDF1 (YTH N6-methyladenosine RNA binding protein F1)
- BBS10 (Bardet-Biedl syndrome 10)
- YAP1 (Yes1 associated transcriptional regulator)
- ZBTB43 (zinc finger and BTB domain containing 43)
- TNIP2 (TNFAIP3 interacting protein 2)
- ZNF724 (zinc finger protein 724)
- FEN1 (flap structure-specific endonuclease 1)
- KIAA1586 (KIAA1586)
- YWHAQ (tyrosine 3-monooxygenase/tryptophan 5-monooxygenase activation protein theta)
- FOXK1 (forkhead box K1)
- FLVCR1 (FLVCR choline and heme transporter 1)
- LEPROT (leptin receptor overlapping transcript)

Weak evidence from PAR-CLIP, PMID 21572407 (33):
SLC35D4 ENPP5 HNRNPA0 KATNAL1 XKR9 LIPA MKLN1 KLRC3 SPC25 CHD1 ANGPTL3 UBE2H PRELID1 ATP5MC3 CCND1 GIMAP4 PNISR PTP4A1 HPRT1 SPCS3 SH3BGRL ESYT1 FOXN2 XIAP YWHAZ
LAMC1 ATXN1L PARP15 RGPD4 LIN7C ACSM2B CD164 MED21

Weak evidence from PAR-CLIP, PMID 22012620 (18):
ANP32E, SLC9A4, GDE1, SKIL, GALNT7, SHISA9, RAB32, TWF1, ETNK1, IFT54, TMEM41B, EFNA5, CSE1L, PYGO1, PAFAH1B2, ARL13B, SAR1B, STX7

Weak evidence from PAR-CLIP, PMID 22100165 (11):
MRPS5, FEM1C, MARCHF4, GTF2H5, SEM1, ZNF562, VSNL1, SAMD8, ZDHHC21, RLN2, ZNRF2

Weak evidence from PAR-CLIP, PMID 22291592 (1):
- ZBTB20 (zinc finger and BTB domain containing 20)

Weak evidence from PAR-CLIP, PMID 23446348 (12):
NPM3 CAMSAP2 BRIX1 TRIM74 A1CF CYP20A1 TRIM73 ACTN4 YOD1 NUP42 MTHFD2 ZNF711

Weak evidence from PAR-CLIP, PMID 23592263 (14):
ALG9, CDK6, CEP120, ERH, FAM3C, IL6ST, KIF2C, MDFIC, SMAD5, SNRNP27, TAF12, XRCC6, YWHAE, ZFYVE21

Weak evidence from PAR-CLIP, PMID 24398324 (3):
- CAPZA1 (capping actin protein of muscle Z-line subunit alpha 1)
- CDC50B (cell division cycle 50 P4-ATPase accessory subunit B)
- SPPL2A (signal peptide peptidase like 2A)

Weak evidence from PAR-CLIP, PMID 26701625 (2):
- UHMK1 (U2AF homology motif kinase 1)
- NACC2 (NACC family member 2)

Weak evidence from PAR-CLIP, PMID 27292025 (4):
TPRA1, CDKL2, MGAT1, CD47

microRNA: hsa-miR-548k
